Lipid A biosynthesis
Metabolic Interdependence of Obligate Intracellular Bacteria and Their Insect Hosts . Evelyn Zientz, et al. Microbiol Mol Biol Rev. 2004 Dec;68(4):745-770. PMC539007, FIG. 5

Lipid A biosynthesis. Biosynthesis pathways of lipid A in the different endosymbiotic bacteria are shown. Steps missing in the respective organisms are highlighted in grey; e.g., Buchnera is missing the entire pathway. In contrast, in “Candidatus Blochmannia” and Wigglesworthia, only the final steps involving acylation of KDO2-lipid IVa are partially missing.

Automatic matches of the figure's words to Homo sapiens gene names (unchecked): NDUFAB1
